IRAK1:IRAK4:MyD88:activated TLR4 (IRAK1:IRAK4:MyD88:activated TLR4 [plasma membrane])
Signalling relations curated in SPIKE. Organism: Homo sapiens.
Generated from Reactome IRAK1_IRAK4_MyD88_activated_TLR4__plasma_membrane_1. Matched to Reactome IRAK1-P:IRAK4:MyD88:activated TLR4 [plasma membrane]. Matched to Reactome IRAK1-PP:IRAK4:MyD88:activated TLR4 [plasma membrane]. Matched to Reactome IRAK1-P(n):IRAK4:MyD88:activated TLR4 [plasma membrane]

- Complex with members: IRAK1, IRAK4:MyD88:activated TLR4 receptor
- Upstream: IRAK1 activates (+) IRAK1:IRAK4:MyD88:activated TLR4 by phosphorylation. Third, IRAK-1 autophosphorylates several times in the proline-, serine-, and threonine-rich ProST region between the N-terminal death domain and kinase domain. The five IRAK1 phosphorylation sites annotated in this reaction are predicted to occur in the molecule's ProST region which was identified in [PMID: 14625308]. While there is no direct confirmation as to the precise amino acid position of each phosphorylation site, the five sample positions selected here represent positions where phosphorylation is extremely likely.Generated from reactome catalysis kinase_activity_of_IRAK1_Splice_variant_1_phosphorylated_at_T209_and_T387__cytosol_ and reaction Multiple IRAK1 autophosphorylation steps [Kollewe, C 2004, PMID 14625308]
- Upstream: IRAK4:MyD88:activated TLR4 receptor activates (+) IRAK1:IRAK4:MyD88:activated TLR4 by phosphorylation. First, IRAK-1 is phosphorylated at Thr209. This results in a conformational change of the kinase domain, permitting further phosphorylations to take place. Substitution of Thr209 by alanine results in a kinase-inactive IRAK-1.Generated from reactome catalysis kinase_activity_of_IRAK4_MyD88_activated_TLR4_receptor__plasma_membrane_ and reaction First phosphorylation of IRAK1 by IRAK4 bound to activated TLR4 [Li, S 2002, PMID 11960013] [Kollewe, C 2004, PMID 14625308]